Curated chemical-gene interactions, Comparative Toxicogenomics Database
Organism: Danio rerio

Effects on cell and tissue processes:
- [[Cadmium co-treated with [Polyvinyl Chloride results in increased abundance of Microplastics]] affects metabolic process] which results in decreased abundance of the compound, in Intestines (PMID 39288879)
- [[Polypropylenes results in increased abundance of Microplastics] which affects metabolic process] which results in decreased abundance of the compound, in Intestines (PMID 39288879)
- [[chromic chloride results in increased abundance of Chromium] which affects xanthine metabolic process] which results in decreased abundance of the compound, in Embryo, Nonmammalian (PMID 36727205)
- [[Potassium Dichromate results in increased abundance of Chromium] which affects xanthine metabolic process] which results in decreased abundance of the compound, in Embryo, Nonmammalian (PMID 36727205)

Compound: xanthosine (MeSH C005893)
